Schematic model for the molecular mechanism of chlorosis
Impaired Expression of Chloroplast HSP90C Chaperone Activates Plant Defense Responses with a Possible Link to a Disease-Symptom-Like Phenotype. Shaikhul Islam, et al. Int J Mol Sci. 2020 Jun;21(12):4202. PMC7352560, F7

A schematic model for the molecular mechanism of chlorosis. Inducible silencing of the HSP90C gene causes a reduction of HSP90C levels in the chloroplast, which causes the loss of protein homeostasis in the chloroplast. The disruption of protein homeostasis leads chloroplasts to produce ROS in a light-dependent manner. The effects of ROS and SA are enhanced by a self-amplifying loop. ROS serves as the chloroplast retrograde signal and activates other retrograde signaling pathways, leading to the upregulation of pathogenesis-related (PR) genes and the downregulation of chloroplast- and photosynthesis-related genes (CPRGs). Reduced supply of HSP90C in the chloroplast induces the activation of the ER stress response and the upregulation of JA/ET/ABA pathway genes, likely through SA, ROS, or other signaling pathways. ROS, SA, the activation of PR genes, and other stress responses including JA/ET/ABA pathways could stimulate the cell death pathway. The downregulation of CPRGs may be the primary cause of chlorosis, and ROS-mediated triggering of HR-like cell death in the chlorotic tissues could have a role in the development of chlorosis. Solid line arrows indicate the steps with experimental support, whereas broken line arrows are hypothetical.
